sulfate activation for sulfonation (MetaCyc pathway; reactions matched in BKMS-react)

- sulfate adenylyltransferase (EC 2.7.7.4) [Homo sapiens PAPSS1, PAPSS2; Mus musculus Papss1, Papss2; Saccharomyces cerevisiae S288C MET3; Escherichia coli K-12 cysD, cysN; Arabidopsis thaliana APS1, APS2, APS3, APS4; Bacillus subtilis subsp. subtilis str. 168 sat, yitA]: ATP + sulfate = diphosphate + adenylyl sulfate
   note: natural substrates
   ids: KEGG R00529; MetaCyc SULFATE-ADENYLYLTRANS-RXN; SABIO-RK 947; BRENDA BR47884
- adenylyl-sulfate kinase (EC 2.7.1.25) [Homo sapiens PAPSS1, PAPSS2; Mus musculus Papss1, Papss2; Saccharomyces cerevisiae S288C MET14; Escherichia coli K-12 cysC; Arabidopsis thaliana APK1, APK2, APK3, APK4; Bacillus subtilis subsp. subtilis str. 168 cysC, yisZ]: ATP + adenylyl sulfate = ADP + 3'-phosphoadenylyl sulfate
   note: natural substrates
   ids: KEGG R00509; MetaCyc ADENYLYLSULFKIN-RXN; SABIO-RK 237; BRENDA BR47764
Gene names in square brackets are Swiss-Prot proteins with that EC number.